EC 5.4.3.3, beta-lysine 5,6-aminomutase (SABIO-RK enzyme)
Other names: (3S)-3,6-diaminohexanoate 5,6-aminomutase; beta-lysine mutase; L-beta-lysine 5,6-aminomutase
Class: Isomerases > Intramolecular transferases (mutases) > Transferring amino groups

Reactions measured:
- L-beta-Lysine <-> (3S,5S)-3,5-Diaminohexanoate
- D-Lysine <-> 2,5-Diaminohexanoate